NPLOC4: innate immunity interactions
Curated in InnateDB. Organism: Homo sapiens.

ADRB2 interacts with NPLOC4 (physical association). coimmunoprecipitation, epithelial cell, embryonic kidney cell line, PMID 23798571; affinity chromatography technology, PMID 23798571
EZH2 interacts with NPLOC4 (physical association). anti bait coimmunoprecipitation, epithelial cell, prostate gland, PMID 24457600; affinity chromatography technology, PMID 24457600
NPLOC4 interacts with ELAVL1 (physical association; NPLOC4 rna). anti bait coimmunoprecipitation, epithelial cell, cervical cancer cell line, PMID 19322201